Age-Rage Signaling pathway which involves Amyloid beta precursor-like protein
Targeting vascular dementia: Molecular docking and dynamics of natural ligands against neuroprotective proteins. Zhizhong Wang, et al. PLoS One. 2025;20(10). PMC12488027, F1

Possible Homo sapiens genes, matched automatically to the figure's text: ABO, MT-CO2, TNF
